Candidate Homo sapiens genes, from OCR of the figure and alias matching: TF, CDH17

Caption: Mechanisms of mechanotransduction. Graphical summary of the current knowledge on the transduction of mechanical signals into a cellular response. A) Mechanical strain applied to the cell and (the resulting) fluid flow activate receptors and channels and their downstream signaling cascades. In a tissue context, strain is transmitted between cells via a series of adhesion molecules such as integrins, cadherins, and tight junctions. Transcription factors become nucleotropic and address DNA regulatory elements such as repressors, enhancers, and their specific DNA response elements. Adaptive transcription and translation are initiated and lead to changes in transcriptome, proteome, and especially the secretome to communicate with neighbors and distant tissues. The expression and secretion of extracellular matrix proteins as parts of the secretome are upregulated. As a consequence, the incoming forces and the resistive response to external forces are enhanced, and a new homeostasis situation is produced. Similarly, the production of proteins of the cytoskeleton is enhanced, the cytoskeleton is also becoming stiffer, and the contractile proteins generate even more active forces. B) Fluid flow is sensed by the primary cilium. The relevant structural features of a primary cilium are schematically depicted on the right side, while the signaling cascades and tools for mechanotransduction are depicted on the left side. Deflection of the cilium generates signaling [,]. Intraflagellar transport is a means of active transport of signaling peptides to and from the cell body. C) The constitutive secretory pathway and the regulated secretory pathway are schematically depicted. While the latter has not been demonstrated in muscle or bone, it is characteristic for truly endocrine cells and requires complex sorting and the intravesicular storage of preformed proteins that are extruded upon endocrine signals. The constitutive pathway requires characteristic secretory peptide sequences to be continuously released into the extracellular environment and subsequently the circulation. The release of vesicles upon exercise-related calcium flux into the cell has been demonstrated to be a candidate mechanism for the release of proteins and miRNAs. Abbreviations: RTK: receptor tyrosine kinase; GPCR: G-protein coupled receptor; ATP: adenosine triphosphate; cAMP: cyclic adenosine-monophosphate; ECM: extracellular matrix; AKAPs: A-kinase anchoring proteins; PDEs: phosphodiesterases; P2X7R: purinergic receptor P2X, ligand-gated ion channel; TGN: trans-Golgi-network; This figures was created using inspiring information and cartoons from [,,,,,,,,,,].
Paper: Interactions between Muscle and Bone—Where Physics Meets Biology. Marietta Herrmann, et al. Biomolecules. 2020 Mar;10(3):432. PMC7175139, F2a
Pathway figure: Interactions between Muscle and Bone—Where Physics Meets Biology
